SgrB, Cytochrome P450 (MITE MITE0000153; uniprot UPI00068C79B2)

Cofactors: Heme, Fe

Reaction 1: biaryl bond formation. Installs biaryl crosslink between his-his
  CSCC[C@H](N)C(=O)N[C@@H](CCCNC(=N)N)C(=O)N[C@@H](Cc1c[nH]cn1)C(=O)N[C@@H](C)C(=O)N[C@@H](Cc1c[nH]cn1)C(=O)O => CSCC[C@H](N)C(=O)N[C@@H](CCCNC(=N)N)C(=O)N[C@H]1Cc2c[nH]c(n2)-c2nc(c[nH]2)C[C@@H](C(=O)O)NC(=O)[C@H](C)NC1=O
  reaction SMARTS: [#6:1]-[#16:2]-[#6:3]-[#6:4]-[#6@@:5](-[#6:7](-[#7:9]/[#6@:10](-[#6:18](-[#7:20]/[#6@:21](-[#6:28](-[#7:30]-[#6@:31](-[#6:33](-[#7:35]/[#6@:36](-[#6:43](=[#8:45])-[#8:44])-[#6:37]-[#6:38]1:[#7:42]:[#6:41]:[nH:40]:[#6:39]:1)=[#8:34])/[#6:32])=[#8:29])-[#6:22]-[#6:23]1:[#7:27]:[#6:26]:[nH:25]:[#6:24]:1)=[#8:19])-[#6:11]-[#6:12]-[#6:13]-[#7:14]-[#6:15](=[#7:17])-[#7:16])=[#8:8])/[#7:6]>>[#6:1]-[#16:2]-[#6:3]-[#6:4]-[#6@@:5](-[#6:7](-[#7:9]/[#6@:10](-[#6:18](-[#7:20]/[#6@@:21]1-[#6:28](-[#7:30]-[#6@:31](-[#6:33](-[#7:35]/[#6@:36](-[#6:43](=[#8:45])-[#8:44])-[#6:37]-[#6:38]2:[#7:42]:[#6&H0:41](-[#6&H0:26]3:[#7:27]:[#6:23](:[#6:24]:[nH:25]:3)-[#6:22]-1):[nH:40]:[#6:39]:2)=[#8:34])/[#6:32])=[#8:29])=[#8:19])-[#6:11]-[#6:12]-[#6:13]-[#7:14]-[#6:15](=[#7:17])-[#7:16])=[#8:8])/[#7:6]
  evidence: In vitro assay; doi:10.1002/anie.202311533

References: doi:10.1002/anie.202311533